Receptor: ITGB2+ITGAX
Organism: Homo sapiens

Ligands in cell-cell communication lists:
1. C3 (Complement C3): listed by ICELLNET v2; Innate immune: Complement; PMID 4062888
2. FCER2 (Low affinity immunoglobulin epsilon Fc receptor): listed by ICELLNET v2; Cell adhesion; PMID 7621072